Ortholog: Ruegeria phage DNA helicase
KEGG ortholog K26865

Functional classification
  KEGG Orthology (KO) > Not Included in Pathway or Brite > Unclassified: genetic information processing > Viral proteins
